Organism: Homo sapiens

Receptors in cell-cell communication lists:
LHCGR (Lutropin-choriogonadotropic hormone receptor): listed by CellPhoneDB v5; Signaling by Choriogonadotropin; ligand-receptor

Ligand: CGB1+CGA